Pathway figure: Alterations in Neuronal Circuitry in the Basal Ganglia in HD
Paper: Huntington’s disease mouse models: unraveling the pathology caused by CAG repeat expansion. Julia Kaye, et al. Fac Rev. 2021;10:77. PMC8546598, F1

Caption: A) Normal basal ganglia: The direct pathway consists of striatal medium spiny-like neurons (MSNs) expressing D1 dopamine receptors (D1-MSN) that project GABA/substance P (SP) neurons to the internal capsule of the internal globus pallidus (GPi) and the substantia nigra reticulata (SNr). The indirect pathway consists of MSNs expressing D2 dopamine receptors (D2-MSN) that project GABA/Enkephalin (Enk) neurons to the external capsule of the external globus pallidus (GPe) which then projects GABA neurons to the subthalamic nucelus (STN). The STN projects glutamate neurons to the GPi and SNr. The MSNs are innervated by dopamine neurons from the substantia nigra compacta (SNc) and by glutamate neurons from the cortex. The GPi projects inhibitory GABA neurons to the thalamus, and the thalamus projects excitatory glutamate neurons to the cortex. The motor cortex also projects glutamate neurons to the spinal cord to control movement. B) Basal ganglia at early stages of Huntington’s disease (HD): Cortical glutamate neuronal input to the striatum is hyperactive at early stages of HD, based on animal model work (R6/2 mice). This causes excitotoxicity. D2-MSNs are believed to be more sensitive to the glutamate hyperactivity and begin to degenerate first. The diminished GABA/Enk input to the GPe can produce an imbalance in the basal ganglia function and increase activity in the GPe which subsequently alters activity in the STN. C) Basal ganglia at later stages of HD: Both the cortex and striatum show degeneration in later stages of HD. The lost cortical glutamate neurons result in hypoactivity in the striatum. Both the D1-MSNs and the D2-MSNs degenerate.
